Type: protein
Organism: Homo sapiens

Targets:
- [this protein] is a component of CyclinD1/[this protein] (complex). PMID 8114739
- [this protein] is a component of CyclinD3/[this protein] (complex). PMID 8114739
- [this protein] up-regulates CDKN1B by phosphorylation at Ser10. PMID 16160006
- [this protein] up-regulates the activity of FOXO3 by phosphorylation at Ser325. PMID 28778953
- [this protein] up-regulates the quantity of JUN by phosphorylation. PMID 17454300
- [this protein] up-regulates RUNX1 by phosphorylation at Ser397, Ser21, Ser266, Thr273, Ser249. PMID 21059642, PMID 16046550
- [this protein] up-regulates the activity of RUNX1 by phosphorylation at Ser276. PMID 21059642, PMID 16046550
- [this protein] up-regulates the activity of TFE3 by phosphorylation. PMID 32662822
- [this protein] up-regulates the activity of TFEB by phosphorylation. PMID 32662822
- [this protein] down-regulates the activity of CDKN1A by phosphorylation at Ser130. PMID 16508017
- [this protein] down-regulates CDKN1B by phosphorylation at Thr187. PMID 16160006
- [this protein] down-regulates the activity of PKM by phosphorylation. PMID 28607489
- [this protein] down-regulates PRDX1 by phosphorylation at Thr90. PMID 11986303
- [this protein] down-regulates RB1 by phosphorylation at Ser811. PMID 15809340
- [this protein] acts, with unknown effect, on RBL2 by phosphorylation at Ser1035, Ser672, Thr401. PMID 11157749

Regulator: CDK6
Identifier: Q00534
Protein name: Cyclin-dependent kinase 6